Molecular signaling pathway of PA28G in cancer
PA28γ, an Accomplice to Malignant Cancer. Kexin Lei, et al. Front Oncol. 2020;10:584778. PMC7662426, F3

The molecular signaling pathway of PA28γ in cancer. After being modified, such as by acetylation or phosphorylation, PA28γ can interact with various molecules. (A) PA28γ regulates cell cycle and the apoptosis. PA28γ has been identified as substrate of caspase 3 and caspase 7, and it can degrade the apoptosis-related proteins FLASH, p16, p19, and p21. PA28γ is also involved in the MDM2-p53 interaction. (B) PA28γ can degrade tumor-related proteins such as Smurf1, SRC-3, PTTG1 and the HCV core protein, acting as a tumor suppressor. (C) PA28γ can promote the angiogenesis of tumors by activating NF-κB to promote the expression of IL-6 and CCL2 in oral squamous cell carcinoma (OSCC). (D) After ATM-mediated phosphorylation, PA28γ accumulates at DNA damage sites to promote DNA repair.

Possible Homo sapiens genes, matched automatically to the figure's text: SIRT1, MDM2, DAXX, PTTG1
